MNXR116989: reaction in the MetaNetX namespace

Reaction: a reduced two electron carrier (MNXM36) + (22S,24R)-22-hydroxy-5alpha-ergostan-3-one (MNXM730419) = 3-epi-6-deoxocathasterone (MNXM732999) + Acceptor (MNXM8975)
Not balanced or not checked.
Compounds:
- a reduced two electron carrier (MNXM36; metacycM:Donor-H2), H4*, charge 0, SMILES [H][*]([H])([H])[H]
- (22S,24R)-22-hydroxy-5alpha-ergostan-3-one (MNXM730419; chebi:59411), C28H48O2, charge 0, SMILES CC(C)[C@H](C)C[C@H](O)[C@@H](C)[C@H]1CC[C@H]2[C@@H]3CC[C@H]4CC(=O)CC[C@]4(C)[C@H]3CC[C@]12C
- 3-epi-6-deoxocathasterone (MNXM732999; chebi:59410), C28H50O2, charge 0, SMILES CC(C)[C@H](C)C[C@H](O)[C@@H](C)[C@H]1CC[C@H]2[C@@H]3CC[C@H]4C[C@H](O)CC[C@]4(C)[C@H]3CC[C@]12C
- Acceptor (MNXM8975; keggC:C00028)
EC numbers: 1.1.99.M2

The same reaction in each source database:
- MetaCyc RXN-11532: 3-epi-6-deoxocathasterone + an oxidized electron carrier <= a reduced two electron carrier + (22S)-22-hydroxy-5alpha-campestan-3-one
- ModelSEED rxn47810: 3-epi-6-Deoxocathasterone + Acceptor = 22alpha-Hydroxy-5alpha-campestan-3-one + Donor-H2
